protein phosphatase 2C
KEGG ortholog K14497
Symbol: PP2C
EC: 3.1.3.16

[Pathways]
- MAPK signaling pathway - plant (map04016)
- Plant hormone signal transduction (map04075)
- Insulin resistance (map04931)

[Functional classification]
- Enzymes > 3. Hydrolases > 3.1  Acting on ester bonds > 3.1.3  Phosphoric-monoester hydrolases > 3.1.3.16  protein-serine/threonine phosphatase

[Genes in model organisms]
- Arabidopsis thaliana (thale cress): HAI2, HAB2, HAB1, HAI3, PP2CA, ABI1, AHG1, ABI2, HAI1
- Oryza sativa japonica (Japanese rice): OsPP2C08, ABIL1, OsJ_04060, OsPP2C30, ABIL3, OsJ_19620, PP2C53, PP2C68, 9268838, OsPP2C49

[Cross-references]
- GO: 0004722

[References]
- Park SY et al. Abscisic acid inhibits type 2C protein phosphatases via the PYR/PYL family of START proteins. Science 324:1068-71 (2009) doi:10.1126/science.1173041
- Yang J et al. TMK1-based auxin signaling regulates abscisic acid responses via phosphorylating ABI1/2 in Arabidopsis. Proc Natl Acad Sci U S A 118:2102544118 (2021) doi:10.1073/pnas.2102544118
